Organism: Staphylococcus haemolyticus JCSC1435
Source: RegPrecise 3
Regulator type: RNA regulatory element
Size: 1 genes in 1 operons
Method: comparative genomics reconstruction; positions are relative to the first gene's start codon

Regulated operons:
Operon rplS
  Element: CACTATGATCCGCTG... at -62 (score 38.7)
  rplS (SH1673): LSU ribosomal protein L19p

Regulon: L19_leader regulon
Biological process: Ribosome biogenesis
Regulator family: RF00556
Regulog: L19_leader - Staphylococcaceae
